# Carbidopa (USP)
KEGG drug D00558
Also called: Carbidopa hydrate (JP18); Lodosyn (TN)

Properties:
- Formula: C10H14N2O4. H2O
- Exact mass: 244.1059
- Mol weight: 244.24

Efficacy:
- Antiparkinsonian (potentiator), Decarboxylase inhibitor

Diseases:
- Parkinson disease
- Parkinsonism

Targets:
- DDC

Pathways of the targets:
- Serotonergic synapse (hsa04726)
- Dopaminergic synapse (hsa04728)

Class:
- Cardiovascular agent
- DG01617  Catecholamine synthesis inhibitors
- Neuropsychiatric agent
- DG01967  Antiparkinson agent

Classification:
- USP drug classification > Antiparkinson Agents > Dopamine Precursors and/or L-Amino Acid Decarboxylase Inhibitors > Carbidopa
- Drug groups > Cardiovascular agent > DG01617  Catecholamine synthesis inhibitors
- Drug groups > Neuropsychiatric agent > DG01967  Antiparkinson agent
- Drug classes > Neuropsychiatric agent > DG01967  Antiparkinson agent
- Target-based classification of drugs > Enzymes > Lyases (EC4) > Carboxy-lyases > DDC
- Drugs listed in the Japanese Pharmacopoeia > Chemicals

Comment:
- Peripheral aromatic L-amino acid decarboxylase inhibitors (DCI)
- Product: D00558<US>
- Product (mixture): D00253<JP/US> D10293<JP/US>

Cross-references:
- CAS: 38821-49-7
- PubChem: 7847624
- LigandBox: D00558
- NIKKAJI: J244.502F
